Organism: Shewanella sp. (strain ANA-3)

Sub-pathway: agmatine from L-arginine
Step 1 of 1: Biosynthetic arginine decarboxylase, gene speA (Shewana3_1624), UniProt A0KVN8, EC 4.1.1.19
  L-arginine + H(+) = agmatine + CO2 [RHEA:17641]
  Cofactors: Mg(2+), pyridoxal 5'-phosphate
  Function: Catalyzes the biosynthesis of agmatine from arginine.
  Evidence for the pathway: by sequence model

Pathway: agmatine biosynthesis (amine and polyamine biosynthesis) in Shewanella sp. (strain ANA-3).
